Organism: Cupriavidus necator (strain ATCC 17699 / DSM 428 / KCTC 22496 / NCIMB 10442 / H16 / Stanier 337) (Ralstonia eutropha)

Sub-pathway: (R)-pantoate from 3-methyl-2-oxobutanoate
Step 1 of 2: 3-methyl-2-oxobutanoate hydroxymethyltransferase, gene panB (H16_A3084), UniProt Q0K762, EC 2.1.2.11
  (6R)-5,10-methylene-5,6,7,8-tetrahydrofolate + 3-methyl-2-oxobutanoate + H2O = 2-dehydropantoate + (6S)-5,6,7,8-tetrahydrofolate [RHEA:11824]
  Cofactors: Mg(2+)
  Location: Cytoplasm
  Function: Catalyzes the reversible reaction in which hydroxymethyl group from 5,10-methylenetetrahydrofolate is transferred onto alpha-ketoisovalerate to form ketopantoate.
  Evidence for the pathway: by sequence model

Sub-pathway: beta-alanine from L-aspartate
Step 1 of 1: Aspartate 1-decarboxylase, gene panD (H16_A3129), UniProt Q9ZHI5, EC 4.1.1.11
  L-aspartate + H(+) = beta-alanine + CO2 [RHEA:19497]
  Cofactors: pyruvate
  Location: Cytoplasm
  Evidence for the pathway: by sequence model

Sub-pathway: (R)-pantothenate from (R)-pantoate and beta-alanine
Step 1 of 1: Pantothenate synthetase, gene panC (H16_A2959), UniProt Q0K7I6, EC 6.3.2.1
  (R)-pantoate + beta-alanine + ATP = (R)-pantothenate + AMP + diphosphate + H(+) [RHEA:10912]
  Location: Cytoplasm
  Evidence for the pathway: by sequence model

Pathway: (R)-pantothenate biosynthesis (cofactor biosynthesis) in Cupriavidus necator (strain ATCC 17699 / DSM 428 / KCTC 22496 / NCIMB 10442 / H16 / Stanier 337) (Ralstonia eutropha).
